# BirA regulon

Organism: Bryantella formatexigens DSM 14469
Source: RegPrecise 3
Regulator type: Transcription factor
Regulation mode: repressor
Size: 2 genes in 1 operons
Method: comparative genomics reconstruction; positions are relative to the first gene's start codon

Regulated operons:
Operon bioY-PF06935
  Sites: TTGTAAAC-(16)-GTTGACAA at -154 (score 8.9); ATGTAAAC-(16)-GTTTACAA at -96 (score 8.4)
  bioY (BRYFOR_01898): Substrate-specific component BioY of biotin ECF transporter
  PF06935 (BRYFOR_01899): Protein of unknown function DUF1284

Biological process: Biotin biosynthesis
Effector: Biotin
Regulator family: BirA
Regulator locus tag: BRYFOR_03243
Regulog: BirA - Clostridia-3
